Pathway figure: Expression differences in males and females in response to reduced insulin signaling for immune response genes
Paper: Perturbation of IIS/TOR signaling alters the landscape of sex-differential gene expression in Drosophila. Rita M. Graze, et al. BMC Genomics. 2018;19:893. PMC6288939, Fig. 4
Text mining of the figure suggests these Homo sapiens genes: ATF2, DAP, FADD, TH, PAH, EPO, POLE, LAP, SPART

Caption: Expression differences in males and females in response to reduced insulin signaling for immune response genes. For genes in the Toll/Imd signaling pathway (KEGG: dme04624), the expression differences are indicated by color, with color gradations from − 1 or less, to 1 or greater, using KEGG graph and Pathview []. Female control vs female InRDN-expressing flies (a) and male control vs male InRDN-expressing flies (b) are shown. The data in this figure was not filtered by a statistical cut-off. Green indicates higher expression in InRDN-expressing flies and red indicates higher expression in control flies
